Gigyf1 (MGI:MGI:1888677)
GO-CAM causal activity model. Organism: Mus musculus.

Annotated activities:
- Gigyf1 acts causally upstream of or within insulin-like growth factor receptor signaling pathway [physical interaction: PMID 12771153]
- Gigyf1 has protein binding; input Grb10 [physical interaction: PMID 12771153]
- Gigyf1 has protein binding; input Igf1r [physical interaction: PMID 12771153]